Organism: Homo sapiens
Category: Metabolite Pathway / Metabolic

Summary:
Phosphatidylethanolamines (PE) are a class of phospholipids that incorporate a phosphoric acid headgroup into a diacylglycerol backbone. They are the second most abundant phospholipid in eukaryotic cell membranes, and contrary to phosphatidylcholine, it is concentrated with phosphatidylserine in the cell membrane's inner leaflet. In Homo sapiens, there exist two phosphatidylethanolamine biosynthesis pathways. In the visualization, all enzymes that are dark green in colour are membrane-localized. The first pathway synthesizes phosphatidylethanolamine from ethanolamine via the Kennedy pathway. First, the cytosol-localized enzyme choline/ethanolamine kinase catalyzes the conversion of choline into phosphocholine. Second, choline-phosphate cytidylyltransferase, localized to the endoplasmic reticulum membrane, catalyzes the conversion of phosphocholine to CDP-choline. Last, choline/ethanolaminephosphotransferase catalyzes phosphatidylcholine biosynthesis from CDP-choline. It requires either magnesium or manganese ions as cofactors. Phosphatidylethanolamine is also synthesized from phosphatidylserine at the mitochondrial inner membrane by phosphatidylserine decarboxylase. Phosphatidylserine, itself, is synthesized using a base-exchange reaction with phosphatidylcholine. This reaction is catalyzed by phosphatidylserine synthase which is located in the endoplasmic reticulum membrane.

Steps:
1. PC(11M3/9D3) + L-Serine => PS(11M3/9D3) + Choline; catalysed by Phosphatidylserine synthase 1 (PTDSS1); EC 2.7.8.-
2. PS(11M3/9D3) => Carbon dioxide + PE(11M3/9D3); catalysed by Phosphatidylserine decarboxylase proenzyme (PISD)
3. Ethanolamine + Adenosine triphosphate => Adenosine diphosphate + Hydrogen Ion + O-Phosphoethanolamine; catalysed by Choline kinase alpha (CHKA); EC 2.7.1.82
4. Cytidine triphosphate + O-Phosphoethanolamine => CDP-Ethanolamine + Pyrophosphate; catalysed by Ethanolamine-phosphate cytidylyltransferase (PCYT2); EC 2.7.7.14
5. CDP-Ethanolamine + DG(11M3/9D3/0:0) => Cytidine monophosphate + PE(11M3/9D3); catalysed by Choline/ethanolaminephosphotransferase 1 (CEPT1)

Linked pathways:
Phosphatidylcholine Biosynthesis via PC(11M3/9D3)

Proteins:
Phosphatidylserine synthase 1 (PTDSS1, P48651); Phosphatidylserine decarboxylase proenzyme (PISD, Q9UG56); Ethanolamine-phosphate cytidylyltransferase (PCYT2, Q99447); Choline/ethanolaminephosphotransferase 1 (CEPT1, Q9Y6K0); Choline kinase alpha (CHKA, P35790)

Metabolites:
Adenosine diphosphate; Adenosine triphosphate; CDP-Ethanolamine; Carbon dioxide; Choline; Cytidine monophosphate; Cytidine triphosphate; DG(11M3/9D3/0:0); Ethanolamine; Hydrogen Ion; L-Serine; O-Phosphoethanolamine; PC(11M3/9D3); PE(11M3/9D3); PS(11M3/9D3); Pyrophosphate

References:
PMID 22791820, PMID 10893425, PMID 19915674, PMID 1618328, PMID 16554811, PMID 15489334, PMID 9083101, PMID 14702039

Pathway: Phosphatidylethanolamine Biosynthesis PE(11M3/9D3) (SMP0030370, PW031252)